Complex: MeCP1 complex
Species: Homo sapiens
Database: CORUM
Description: MeCP1 protein complex represses transcription through preferential binding, remodeling, and deacetylation of methylated nucleosomes. The uncharacterized subunits of the MeCP1 complex (CORUM-ID 659, published in PMID: 11297506) are two different forms of the same zinc finger-containing protein GATAD2B.
Synonyms: Mi2/NuRD-MBD2 complex
Functions: DNA binding; histone deacetylase activity; nucleus; DNA topological change; negative regulation of DNA-templated transcription; chromosome organization
Cell line: HEK293T cells
Purification: anti bait coimmunoprecipitation; cosedimentation through density gradient
Reference: PMID 11756549

Subunits (9):
- CHD4 (chromodomain helicase DNA binding protein 4): Chromodomain-helicase-DNA-binding protein 4
- GATAD2B (GATA zinc finger domain containing 2B): Transcriptional repressor p66-beta
- HDAC1 (histone deacetylase 1): Histone deacetylase 1
- HDAC2 (histone deacetylase 2): Histone deacetylase 2
- MBD2 (methyl-CpG binding domain protein 2): Methyl-CpG-binding domain protein 2
- MBD3 (methyl-CpG binding domain protein 3): Methyl-CpG-binding domain protein 3
- MTA2 (metastasis associated 1 family member 2): Metastasis-associated protein MTA2
- RBBP4 (RB binding protein 4, chromatin remodeling factor): Histone-binding protein RBBP4
- RBBP7 (RB binding protein 7, chromatin remodeling factor): Histone-binding protein RBBP7
